Reaction: hydrogen sulfide (MNXM1366460) + O-Phosphoseryl-tRNA(Cys) (MNXM733809) = L-Cysteinyl-tRNA(Cys) (MNXM729660) + phosphate (MNXM9)
Not balanced or not checked.

The same reaction in each source database:
- ModelSEED: H2S + O-Phosphoseryl-tRNA(Cys) = Phosphate + L-Cysteinyl-tRNA(Cys)

Names: O-phospho-L-seryl-tRNACys:hydrogen sulfide 2-aminopropanoate transferase

Source identifiers: ModelSEED rxn39910
MetaNetX MNXR183243
